Organism: Shewanella halifaxensis HAW-EB4
Source: RegPrecise 3
Regulator type: Transcription factor
Regulation mode: repressor
Size: 9 genes in 6 operons
Method: comparative genomics reconstruction; positions are relative to the first gene's start codon

Regulated operons:
- omp_nag-trpX. Site: CATGACAGCGTTGTCATT at -78 (score 6.2). Genes: omp_nag (Shal_1145): N-acetylglucosamine-regulated TonB-dependent outer membrane receptor; trpX (Shal_1146): Tryptophan halogenase.
- hex. Site: CATGACAGCGTTGTCATC at -344 (score 6.1). Genes: hex (Shal_1148): Beta-hexosaminidase (EC 3.2.1.52).
- sapC. Site: ATTGACAACGTTGTCACT at -149 (score 6.1). Genes: sapC (Shal_1147): Peptide transport system permease protein sapC (TC 3.A.1.5.5).
- nagP. Site: AATGACAGCGTTGTCTTT at -199 (score 6.1). Genes: nagP (Shal_1152): N-acetylglucosamine transporter, NagP.
- nagB. Site: AATGACAGCGTTGTCATT at -84 (score 6.4). Genes: nagB (Shal_0813): Glucosamine-6-phosphate deaminase (EC 3.5.99.6).
- nagK-nagA-nagX. Site: AATGACAACGCTGTCATT at -124 (score 6.4). Genes: nagK (Shal_1149): N-acetylglucosamine kinase of eukaryotic type (EC 2.7.1.59); nagA (Shal_1150): N-acetylglucosamine-6-phosphate deacetylase (EC 3.5.1.25); nagX (Shal_1151): N-acetylglucosamine related transporter, NagX.

Regulon: NagR regulon
Biological process: N-acetylglucosamine utilization
Effector: N-acetylglucosamine
Regulator family: LacI
Regulator locus tag: Shal_1144
Regulog: NagR - Shewanellaceae
